Complex: Platelet-derived growth factor CC complex
Organism: Mus musculus
Complex Portal accession: CPX-2909
Also called: PDGFC complex; PDGF-CC complex; PDGF-CC homodimer; Platelet-derived growth factor CC homodimer
Assembly: Homodimer

C-chain of the platelet-derived growth factor (PDGF). Binds to and activates PDGF receptor alpha (PDGFRalpha, P26618) and beta (PDGFRbeta, P05622) subunits by inducing receptor dimerisation and tyrosine phosphorylation. Is a potent mitogen for cells of mesenchymal origin. Plays an essential role in the regulation of embryonic development, cell proliferation, cell migration, survival and chemotaxis. Required for normal skeleton formation during embryonic development, especially for normal development of the craniofacial skeleton and for normal development of the palate. Required for normal skin morphogenesis during embryonic development. Plays an important role in wound healing, where it appears to be involved in three stages: inflammation, proliferation and remodeling. Plays an important role in angiogenesis and blood vessel development. Involved in fibrotic processes, in which transformation of interstitial fibroblasts into myofibroblasts plus collagen deposition occurs. The CUB domain has mitogenic activity in coronary artery smooth muscle cells, suggesting a role beyond the maintenance of the latency of the PDGF domain. In the nucleus, PDGFC seems to have additional function.

Properties: Binds to PDGF receptor alpha and beta homo- and heterodimers (CPX-2912, CPX-2914, CPX-2913). Assembled into disulphide-linked dimers in the endoplasmic reticulum as inactive precursors. Proteolytic processing is necessary for activation and biological function in the exocytic pathway.

Gene Ontology: platelet-derived growth factor receptor binding (GO:0005161); platelet-derived growth factor receptor signaling pathway (GO:0048008); growth factor activity (GO:0008083); platelet-derived growth factor complex (GO:1990265)

Components:
1. Pdgfc (Platelet-derived growth factor C, UniProt Q8CI19), 2 copies

Evidence: biological system reconstruction evidence based on orthology evidence used in manual assertion (ECO:0005544)
References: PMID 11297552, PMID 15207811, PMID 16279938, PMID 10806482